Text mining of the figure suggests these Homo sapiens genes: IRS1, IRS2, TSC2, TSC1, TXNIP

Caption: mTOR is the essential signaling pathway for nutrient sensing and apoptosis protection in the β cell. Nutrients such as amino acids and glucose activate both mTOR complexes in the β cell via interconnected pathways. mTORC1 is activated directly, whereas secreted insulin (induced by glucose metabolism and the raise in intracellular Ca2+) acts indirectly through mTORC2. mTORC1 is activated through Rag GTPase and inhibited by TSC1/2 and AMPK (elevated ATP/AMP derived from the Krebs cycle and mitochondrial respiration suppress AMPK). mTORC2 is activated by growth factors and insulin through the insulin receptor IRS1/2–PI3K–PIP3pathway and is required for full activation of prosurvival kinase AKT. Under physiological conditions, mTOR binds to the ChREBP–Mlx complex and keeps it in the cytosol. mTOR can also dissociate the ChREBP–Mlx complex or prevent their interaction. In both scenarios, mTOR prevents the ChREBP–Mlx shuttling to the nucleus and binding to the TXNIP promoter. Subsequently, TXNIP transcription and β cell apoptosis are suppressed. In the absence of mTOR, the ChREBP–Mlx complex binds to the TXNIP promoter, which leads to elevated TXNIP levels, oxidative stress, and apoptosis.
Paper: mTORC in β cells: more Than Only Recognizing Comestibles. Kathrin Maedler, et al. J Cell Biol. 2017 Jul 3;216(7):1883-1885. PMC5496628, F1
Pathway figure: mTOR is the essential signaling pathway for nutrient sensing and apoptosis protection in the B cell
